V2 vasopressin receptor (UniProt Q9TRD9, BMDBP01914)

Organism: Bos taurus
Type: enzyme
General function: Involved in vasopressin receptor activity

Associated metabolites
Vasopressin